Source: MiMeDB, the Microbial Metabolites Database

Reactions (main precursor => main product)
Glucosamine 6-phosphate => beta-D-Fructofuranose 6-phosphate; enzyme: Glucosamine-6-phosphate deaminase; found in 1 microbe, among them Escherichia coli; source PathBank
Porphobilinogen => Hydroxymethylbilane; enzyme: Porphobilinogen deaminase; found in 1 microbe, among them Escherichia coli; source PathBank
dCTP => Deoxyuridine triphosphate; enzyme: dCTP deaminase; found in 1 microbe, among them Escherichia coli; source PathBank
D-glucosamine 6-phosphate => beta-D-Fructofuranose 6-phosphate; enzyme: Glucosamine-6-phosphate deaminase; found in 1 microbe, among them Escherichia coli; source PathBank

Reaction type: Deamination